L-ascorbate peroxidase (EC 1.11.1.11): catalytic mechanism

L-ascorbate peroxidase (AP) is a heme peroxidase. This group of enzyme catalyse the reduction of hydrogen peroxide (H2O2) to water and the concurrent oxidisation of a range of substrates, in this case ascorbic acid. Ascorbic acid is a strong antioxidant that is effective in scavenging superoxide (O2-'), hydroxyl (OH') radicals and singlet oxygen. It can also remove H2O2 in the following reaction. AP is the main enzyme responsible for hydrogen peroxide removal in the chloroplasts and cytosol of higher plants.
Reference protein: L-ascorbate peroxidase, cytosolic, APX1 (P48534) of Pisum sativum (Garden pea) (Lathyrus oleraceus)
Reaction: L-ascorbate (CHEBI:38290) + hydrogen peroxide (CHEBI:16240) => L-dehydroascorbate (CHEBI:58539) + 2 water (CHEBI:15377)

Catalytic residues:
- Arg38 (Arg38 in PDB 1apx chain A, CATH 1.10.520.10): transition state stabiliser
- His42 (His42 in PDB 1apx chain A, CATH 1.10.520.10): proton shuttle (general acid/base)
- His163 (His163 in PDB 1apx chain A, CATH 1.10.420.10): activator, metal ligand
- Trp179 (Trp179 in PDB 1apx chain A, CATH 1.10.420.10): radical stabiliser
- Asp208 (Asp208 in PDB 1apx chain A, CATH 1.10.420.10): activator

Mechanism proposal 1 (rating 3 of 3): The mechanism can be broken down into four steps: Fe(III) + H2O2 = Compound I (Fe(IV) radical) + H2O. This first step is catalysed by residues on the distal side of the heme group. H2O2 enters the active site and binds to the heme Fe, His 42, and Arg 38. The oxygen of H2O2 that is bound to the Fe donates a proton to the NE of the histidine. The histidine then in turn donates the proton to the other H2O2 oxygen bound to the arginine. This leaves water bound to arginine and the oxidised Compound I. This step is common to all heme peroxidases. Compound I (Fe(IV) radical) + L-ascorbate = Compound II (Fe(IV)) + monodehydro-L-ascorbate radical Compound II (Fe(IV)) + L-ascorbate = Peroxidase (Fe(III)) + monodehydro-L-ascorbate radical 2 monodehydro-L-ascorbate radicals = L-ascorbate + L-dehydroascorbate.
Step 1. 
References: Crystal structure of recombinant pea cytosolic ascorbate peroxidase (PMID:7703247); Ascorbate Peroxidase Acts As a Novel Determiner of Redox Homeostasis inLeishmania (PMID:22703594); Role of histidine 42 in ascorbate peroxidase. Kinetic analysis of the H42A and H42E variants. (PMID:12084058); Crystal structure of the ascorbate peroxidase–ascorbate complex (PMID:12640445); doi:10.1046/j.1432-1327.2001.02208.x; doi:10.1021/bi0261591
